CDP-diacylglycerol biosynthesis in Histophilus somni (strain 129Pt) (Haemophilus somnus)

Class: Phospholipid metabolism

Sub-pathway: CDP-diacylglycerol from sn-glycerol 3-phosphate
Step 1 of 3: Glycerol-3-phosphate acyltransferase, gene plsB (HS_0385), UniProt Q0I2G8, EC 2.3.1.15
  sn-glycerol 3-phosphate + an acyl-CoA = a 1-acyl-sn-glycero-3-phosphate + CoA [RHEA:15325]
  Location: Cell inner membrane; Peripheral membrane protein; Cytoplasmic side
  Evidence for the pathway: by sequence model
